A compound

[Properties]
  Formula: C15H20O4
  Exact mass: 264.1362
  Mol weight: 264.32

[Classification]
  Phytochemical compounds > Terpenoids > Sesquiterpenoids (C15) > Germacrenes

Name of this compound: Artemisiifolin
KEGG compound C09304

[Cross-references]
  CAS: 26931-87-3
  PubChem: 11495
  ChEBI: 2851
  KNApSAcK: C00003220
  J-GLOBAL: J17.067D
